Organism: Saccharomyces cerevisiae S288C
Source: Gene Ontology annotations (SGD)

Targets (1):
- EFT1 (S000005659), elongation factor 2: target of protein-lysine N-methyltransferase activity, direct assay, PMID 25086354

Protein: EFM3
Regulator gene: S000003890, protein-lysine N-methyltransferase
